A lipid-related gene of Rattus norvegicus (LIPID MAPS Proteome Database).

Similarity: Contains SEC7 domain
KEGG pathways: Endocytosis
GO function: ARF guanyl-nucleotide exchange factor activity (IEA); phospholipid binding (IEA)
GO process: regulation of ARF protein signal transduction (IEA)
Domains: PH_dom-spectrin-type; Pleckstrin homology domain; Pleckstrin homology-like domain; Sec7 domain; Sec7 domain, alpha orthogonal bundle

This is Psd, pleckstrin and Sec7 domain containing (Rattus norvegicus).